Rab8a: innate immunity interactions
Curated in InnateDB. Organism: Mus musculus.

- Rab8a interacts with Pik3cg (physical association). pull down, macrophage, ascites, PMID 25022365